# C22963 + H2O <=> C22964 + Unsaturated fatty acid
KEGG reaction R13394

[Equation]
C22963 + H2O <=> C22964 + Unsaturated fatty acid

[Compounds]
H2O (C00001, H2O)
C22963 (C22963, C40H69N3O39P3R(R1)(R2))
C22964 (C22964)
Unsaturated fatty acid (C22969, CHO2R)

[Substrate-product pairs]
C22963 / C22964 (RC00037)

[Pathways]
Glycosylphosphatidylinositol (GPI)-anchor biosynthesis (map00563)
Metabolic pathways (map01100)

[Modules]
GPI-anchor remodeling (M00983)

[Enzymes]
(EC 3.1.1.-)

[Orthologs]
post-GPI attachment to proteins factor 3 (PGAP3, PER1, K23553): human PGAP3; budding yeast PER1; Arabidopsis AT1G16560, AT5G62130

[Comment]
GPI-specific phospholipase A2

[References]
Kinoshita T and Fujita M. Biosynthesis of GPI-anchored proteins: special emphasis on GPI lipid remodeling. J Lipid Res 57:6-24 (2016) PMID:26563290
